RHEA:74203: tryptamine + S-adenosyl-L-methionine = N-methyltryptamine + S-adenosyl-L-homocysteine + H(+)

Participants:
- tryptamine [tryptaminium]: CHEBI:57887; formula C10H13N2, charge 1; SMILES [NH3+]CCc1c[nH]c2ccccc12
- S-adenosyl-L-methionine [S-adenosyl-L-methionine zwitterion]: CHEBI:59789; formula C15H23N6O5S, charge 1; SMILES C[S+](CC[C@H]([NH3+])C(=O)[O-])C[C@H]1O[C@@H](n2cnc3c(N)ncnc32)[C@H](O)[C@@H]1O
- N-methyltryptamine [N-methyltryptaminium]: CHEBI:193123; formula C11H15N2, charge 1; SMILES C[NH2+]CCc1c[nH]c2ccccc12
- S-adenosyl-L-homocysteine [S-adenosyl-L-homocysteine zwitterion]: CHEBI:57856; formula C14H20N6O5S, charge 0; SMILES Nc1ncnc2c1ncn2[C@@H]1O[C@H](CSCC[C@H]([NH3+])C(=O)[O-])[C@@H](O)[C@H]1O
- H(+) [hydron]: CHEBI:15378; formula H, charge 1; SMILES [H+]
Reaction SMILES (left to right): [NH3+]CCC1=CNC2=C1/C=C\C=C/2.C[S+](CC[C@H]([NH3+])C(=O)[O-])C[C@H]1O[C@@H](N2C=NC3=C2N=CN=C3N)[C@H](O)[C@@H]1O>>C[NH2+]CCC1=CN/C2=C/C=C/C=C\12.NC1=NC=NC2=C1N=CN2[C@@H]1O[C@H](CSCC[C@H]([NH3+])C(=O)[O-])[C@@H](O)[C@H]1O.[H+]
Status: approved, chemically balanced.
Cross-references: MetaCyc RXN-19909; KEGG R02174
Specific form of: a primary amine + S-adenosyl-L-methionine = a methylated primary amine + S-adenosyl-L-homocysteine + H(+) (RHEA:23136)

Literature: PMID:9852119, PMID:10552930
